Disease: Dermatopathia pigmentosa reticularis
KEGG disease H00796
Category: Congenital malformation

Dermatopathia pigmentosa reticularis is a rare disorder of pigmentation characterized by a triad of reticulate hyperpigmentation, nonscarring alopecia, and onychodystrophy. Other symptoms observed in the disease are palmoplantar keratoderma and hypohidrosis.

Genes:
KRT14 (keratin 14)

Classification:
Human diseases in ICD-11 classification > 20 Developmental anomalies > Multiple developmental anomalies or syndromes > LD27  Syndromes with skin or mucosal anomalies as a major feature

Comment:
Naegeli-Franceschetti-Jadassohn syndrome (H00708) is an allelic disorder .

Cross-references:
ICD-11: LD27.0Y
MeSH: C535374
OMIM: 125595

References:
Brar BK et al. Dermatopathia pigmentosa reticularis. Pediatr Dermatol 24:566-70 (2007) doi:10.1111/j.1525-1470.2007.00526.x
van Steensel MA and Lemmink HH. A missense mutation in KRT14 causing a dermatopathia pigmentosa reticularis/Naegeli-Franceschetti-Jadassohn phenotype. J Eur Acad Dermatol Venereol 24:1116-7 (2010) doi:10.1111/j.1468-3083.2010.03598.x
